The Ankyrin (Ankyrin) Family (TC 8.A.28)
========================================

Transporter Classification Database family. Class 8: Accessory Factors Involved in Transport; subclass 8.A: Auxiliary transport proteins. Superfamily: Ankyrin Repeat Domain-containing (Ank) Superfamily. 9 transport systems.

8.A.28.1.1  Ankyrin-B of 3924 aas and 1 N-terminal TMS. Ankyrin-B plays roles in maintaining tissue cytoarchitecture, cell shape and biomechanical properties by promoting key protein:protein interactions required for membrane anchoring and organization of the spectrin-actin skeleton, scaffolding proteins and cell adhesive proteins (Rao and Maddala 2016).
Example: Ankyrin-B of Homo sapiens (Q01484) [Animals]
Protein: ANK2 (Q01484) - Ankyrin-2 - Homo sapiens (Human) - 1 TMS - Cytoplasm
Structures: 4D8O, 4RLV, 4RLY, 5Y4D, 5Y4E, 5Y4F, 5YIR, 5YIS, 6KZJ, 6M3Q
OMIM: 106410, 600919
PMIDs: 1830053, 8253844, 17974005, 15815621, 15489334, 1833308, 12571597, 15262991, 15611082, 17081983, 17287340, 19413330, 19007774, 15178757, 16959974
Pfam: PF00023, PF00531, PF00791

8.A.28.1.2  Ankyrin-1 of 1881 aas. Small ankyrin 1 (sAnk1) is a 17-kDa transmembrane (TM) protein that binds to the cytoskeletal protein, obscurin, and stabilizes the network sarcoplasmic reticulum in skeletal muscle. It shares homology in its TM amino acid sequence with sarcolipin (TC# 1.A.50.2.1), a small protein inhibitor of the sarco(endo)plasmic reticulum Ca2+-ATPase (SERCA; TC# 3.A.3.2.7). sAnk1 and SERCA1 interact in their transmembrane domains to regulate SERCA (Desmond et al. 2015; Desmond et al. 2017).
Example: Ankryn 1 of Homo sapiens
Protein: ANK1 (P16157) - Ankyrin-1 - Homo sapiens (Human) - 3 TMS - Sarcoplasmic reticulum
Structures: 1N11, 2YQF, 2YVI, 3F59, 3KBT, 3KBU, 3UD1, 3UD2

8.A.28.1.3  Triadin of 729 aas. Contributes to the regulation of lumenal Ca2+ release via the sarcoplasmic reticulum calcium release channels RYR1 and RYR2, a key step in triggering skeletal and heart muscle contraction (Marty 2015). It is required for normal organization of the triad junction, where T-tubules and the sarcoplasmic reticulum terminal cisternae are in close contact. Triadin is required for normal skeletal muscle strength. It plays a role in excitation-contraction coupling in the heart and in regulating the rate of heart beats (Roux-Buisson et al. 2012). Triadin and junctin bind to different sites on RyR1; triadin plays an important role in ensuring rapid Ca2+ release during excitation-contraction coupling in skeletal muscle (Goonasekera et al. 2007). Althogh diffusible, a longer residence time in the ER-PM contact point is due to the transmembrane domain of T95 resulting in triad localization (Sébastien et al. 2020).
Example: Triadin of Homo sapiens
Protein: TRDN (Q13061) - Triadin - Homo sapiens (Human) - 1 TMS - Cell membrane

8.A.28.1.4  Junctin 2 of 245 aas and 1 TMS, a core component if the RyR1 complex (see TC#1.A.3.1.2). Junctin, triadin and calsequestrin, are associated with the sarcopasmic reticulum in muscle cells. These SR proteins are not essential for survival but exert structural and functional influences that modify the gain of EC-coupling and maintain normal muscle function (Dulhunty et al. 2016).
Example: Junctin of Mus musculus
Proteins: Q8CH79 - Junctin-2 - Mus musculus (Mouse) - 1 TMS; P0C195 - Mu-conotoxin KIIIB - Conus kinoshitai (Kinoshita's cone)
Structures: 2LXG, 6J8E

8.A.28.1.5  Junctate, Junctin, Aspartate beta-hydroxylase, ASPH, BAH of 758 aas and 1 N-terminal TMS. It has enzyme activity, but is also a Ca2+-sensing ER protein, a structural component of ER-PM junctions where Orai1 and STIM1 cluster and interact in T cells (Srikanth et al. 2012). It plays a role in cardiac Ca2+ handeling (homeostatis), contractility and heart failure (Gergs et al. 2007). Two other proteins of the complex are: Triadin and Calsequestrin. Junctin is a transmembrane protein of striated muscles, located at the junctional sarcoplasmic reticulum (SR). It is characterized by a luminal C-terminal tail, through which it functionally interacts with calsequestrin and the ryanodine receptor (RyR). In non-muscle cells, junctin and calsequestrin assemble in long linear regions within the endoplasmic reticulum, mirroring the formation of calsequestrin polymers (Rossi et al. 2022). In differentiating myotubes, the two proteins colocalize at triads, where they assemble with other proteins of the junctional SR. Two KEKE motifs can bind calsequestrin, and stretches of charged amino acids downstream of these motifs can also bind calsequestrin and the RyR. Deletion of even one of these regions impaired the ability of junctin to localize at the junctional SR, suggesting that interaction with other proteins at this site represents a key element in junctin targeting (Rossi et al. 2022).
Example: Junctin of Homo sapiens
Protein: ASPH (Q12797) - Aspartyl/asparaginyl beta-hydroxylase - Homo sapiens (Human) - 2 TMS - Endoplasmic reticulum membrane / Single-pass type II membrane protein
Structures: 5APA, 5JQY, 5JTC, 5JZ6, 5JZ8, 5JZA, 5JZU, 6Q9F, 6Q9I, 6QA5, 6RK9

8.A.28.1.6  A-kinase anchor protein 5, AKAP5; AKAP79, of 427 aas. Associates with to the beta2-adrenergic receptor (beta2-AR) to regulate the beta2-AR signaling pathway. Also binds directly to TrpV4 (TC# 1.A.4.2.5) (Mack and Fischer 2017).
Example: AKAP5 of Homo sapiens
Protein: AKAP5 (P24588) - A-kinase anchor protein 5 - Homo sapiens (Human) - Membrane / Lipid-anchor
Structures: 2H9R, 3LL8, 5NIN

8.A.28.1.7  SH3 and multiple ankyrin repeat domains protein 3, SHANK3, or Proline-rich synapse-associated protein 2, PSAP2 or PROSAP2, of 1731 aas. It is a major scaffold postsynaptic density protein which interacts with multiple proteins and complexes. Interconnects receptors of the postsynaptic membrane including NMDA-type and metabotropic glutamate receptors via complexes with GKAP/PSD-95 and HOMER, respectively (Shcheglovitov et al. 2013). SHANK is regulated epigenetically and interacts with GluR1. It is a monogentic cause of autism (ASD) and schizophrenia (Monteiro and Feng 2017).
Example: SHANK3 of Homo sapiens
Protein: SHANK3 (Q9BYB0) - SH3 and multiple ankyrin repeat domains protein 3 - Homo sapiens (Human) - 1 TMS - Cytoplasm
Structures: 6CPK

8.A.28.1.8  Kinase D-interacting substrate of 220 kDa, KIDINS220 or ARMS, of 1771 aas and 4 central TMSs in a 2 + 2 TMS arrangement. It promotes a prolonged MAP-kinase signaling by neurotrophins through activation of a Rap1-dependent mechanism and provides a docking site for the CRKL-C3G complex, resulting in Rap1-dependent sustained ERK activation. It may also play an important role in regulating postsynaptic signal transduction through the syntrophin-mediated localization of receptor tyrosine kinases such as EPHA4 (Liao et al. 2007). Prenatal delineation of a distinct lethal fetal syndrome is caused by a homozygous truncating KIDINS220 variant (El-Dessouky et al. 2020). The ankyrin repeat domain is N-terminal. Kidins220 as an actor in an increasing number of pathologies characterized by astrocytic dysfunctions (Jaudon et al. 2021). It regulates the expression of the inwardly rectifying potassium channel, Kir 4.1 (TC# 1.A.2.1.16) (Jaudon et al. 2021).
Example: ARMS of Homo sapiens
Protein: KIDINS220 (Q9ULH0) - Kinase D-interacting substrate of 220 kDa - Homo sapiens (Human) - 5 TMS - Membrane / Multi-pass membrane protein

8.A.28.1.9  AnkyrinG (Andyrin3, Ank3) of 4377 aas and 0 TMSs. Neurons are highly polarized cells that face the fundamental challenge of compartmentalizing a vast and diverse repertoire of proteins in order to function properly (Eichel et al. 2022). The axon initial segment (AIS) is a specialized domain that separates a neuron's morphologically, biochemically and functionally distinct axon and dendrite compartments. in C. elegans, mouse, rat and human neurons, dendritically and axonally polarized transmembrane proteins are recognized by endocytic machinery in the AIS, robustly endocytosed and targeted to late endosomes for degradation. Forcing receptor interaction with the AIS master organizer, ankyrinG, antagonizes receptor endocytosis in the AIS, causes receptor accumulation in the AIS, and leads to polarity deficits with subsequent morphological and behavioural defects. Therefore, endocytic removal of polarized receptors that diffuse into the AIS serves as a membrane-clearance mechanism that is likely to work in conjunction with the known AIS diffusion-barrier mechanism to maintain neuronal polarity on the plasma membrane. This reveals a conserved endocytic clearance mechanism in the AIS to maintain neuronal polarity by reinforcing axonal and dendritic compartment membrane boundaries (Eichel et al. 2022).
Example: AnkyrinG of Homo sapiens
Protein: ANK3 (Q12955) - Ankyrin-3 - Homo sapiens (Human) - 1 TMS - Cytoplasm